Regulon: BglR regulon
Organism: Enterococcus faecalis V583
Source: RegPrecise 3
Regulator type: Transcription factor
Regulation mode: repressor
Size: 9 genes in 1 operons
Method: comparative genomics reconstruction; positions are relative to the first gene's start codon
Biological process: Beta-glucosides utilization
Effector: Beta-glucoside
Regulator family: LacI
Regulator locus tag: EF1240
Regulog: BglR - Enterococcaceae

Regulated operons:
Operon bglB-bglC-bglA-EF1235-EF1236-EF1237-bglX-cbpA-bglR
  Sites: TTGGTGAAACGTTTCTATAA at -217 (score 6.8); TTGTAGAAACGTTTCACTAA at -39 (score 6.8)
  bglB (EF1232): Predicted beta-glucoside ABC transport system, permease protein 1
  bglC (EF1233): Predicted beta-glucoside ABC transport system, permease protein 2
  bglA (EF1234): Predicted beta-glucoside ABC transport system, sugar-binding protein
  EF1235: Hypothetical protein
  EF1236: Putative acetyl xylan esterase
  EF1237: Conserved hypothetical protein
  bglX (EF1238): Beta-glucosidase (EC 3.2.1.21)
  cbpA (EF1239): Cellobiose phosphorylase (EC 2.4.1.-)
  bglR (EF1240): Transcriptional regulator for beta-glucoside utilization, LacI family
